SCF E3 ubiquitin ligase complex, FBXO21 variant
Organism: Homo sapiens
Complex Portal accession: CPX-7930
Also called: SCF-FBXO21 complex; CRL1-FBXO21 complex; SCF-FBX21 complex
Assembly: Heterotetramer

E3 ubiquitin ligase which catalyzes the transfer of ubiquitin from an E2 enzyme to a substrate bound to a substrate receptor by promoting the formation of an isopeptide bond between the Ub carboxy-terminus and specific lysine side chains on the substrate. SCF-FBX21 target proteins include the transcription corepressor EID1 (Q9Y6B2).

Properties: The cullin protein (CUL1) acts as an assembly factor that provides a scaffold for assembly of a RING box-domain protein (RBX1), the adaptor protein (SKP1) and a substrate receptor. CUL1 consists of an N-terminal helical region that adopts a long stalk-like structure and binds the SKP1-F box protein, and a C-terminal globular domain that binds RBX1. CUL1 binds the SKP1-F box protein complex through the N-terminal portion of its first cullin repeat interacting with both SKP1 and the F-box motif

Gene Ontology: SCF ubiquitin ligase complex (GO:0019005); SCF-dependent proteasomal ubiquitin-dependent protein catabolic process (GO:0031146); ubiquitin binding (GO:0043130); ubiquitin protein ligase activity (GO:0061630)

Components:
1. FBXO21 (F-box only protein 21, UniProt O94952), 1 copy
2. RBX1 (E3 ubiquitin-protein ligase RBX1, UniProt P62877), 1 copy
3. SKP1 (S-phase kinase-associated protein 1, UniProt P63208), 1 copy
4. CUL1 (Cullin-1, UniProt Q13616), 1 copy

EC: 2.3.2.32
PDB structures: 1LDJ
Evidence: physical interaction evidence used in manual assertion (ECO:0000353); intact:EBI-46445632
References: PMID 34445249, PMID 15520277, PMID 26085330